Pathway figure: Alzheimer’s Disease is Driven by Intraneuronally Retained Beta-Amyloid Produced in the AD-Specific, BAPP-Independent Pathway: Current Perspective and Experimental Models for Tomorrow
Paper: Alzheimer’s Disease is Driven by Intraneuronally Retained Beta-Amyloid Produced in the AD-Specific, βAPP-Independent Pathway: Current Perspective and Experimental Models for Tomorrow. Vladimir Volloch, et al. Ann Integr Mol Med. ;2(1):90-114. PMC7331974, F2

Caption: Boxed line-sense strand RNA. Single line-antisense strand RNA. “AUG”-functional translation initiation codon (could be other than AUG). “TCE”– 3’-terminal complementary element; “ICE”– internal complementary element, both on the antisense RNA strand. Yellow circle – helicase/ modifying activity complex. Blue lines (both single and boxed) – RNA strand modified and separated from its complement by a helicase complex. Red arrow – position of cleavage of the chimeric intermediate. Step 1: Synthesis of antisense strand; step 2: Strand separation; step 3: Folding of antisense strand into self-priming configuration; step 4: Extension of self-primed antisense RNA; step 5: Strand separation; step 6: Cleavage of the chimeric intermediate; step 7: End-products of RNA amplification. Steps 3’−7’ correspond to steps 3–7. Top panel: Conventional, genome-transcribed mRNA molecule. Middle panel: Projected stages of RNA-dependent mRNA amplification. “ICE” is located within a segment of antisense RNA corresponding to the 5’UTR of conventional mRNA; the chimeric RNA end product contains the entire coding content of conventional mRNA. Bottom panel: “ICE” is located within a segment of antisense RNA corresponding to the coding region of conventional mRNA. The amplified chimeric end product contains a 5’-truncated coding region of conventional mRNA. The translational outcome is decided by position of the first functional translation initiation codon; if in-frame, a CTF of conventional polypeptide is produced.
